nitrobenzene degradation I

Source: MetaCyc pathway diagram

Identifier: PWY-5637

Processes:
1. nitrobenzene + NADPH + H+ => nitrosobenzene + NADP+ + H2O
2. nitrosobenzene + H+ + NADPH => NADP+ + N-phenylhydroxylamine
3. N-phenylhydroxylamine => 2-aminophenol
   catalysed by: HabA; CnbB
